# TP73 (tumor protein p73)

Organism: Homo sapiens
Source: TRRUST v2
Content: regulatory links found by sentence-based text mining and checked by hand

Activated targets (3):
- BBC3 (BCL2 binding component 3): PMID 17700533
- CDKN1A (cyclin dependent kinase inhibitor 1A): PMID 12841870, 17700533, 16193303, 19067706
- PMAIP1 (phorbol-12-myristate-13-acetate-induced protein 1): PMID 17700533

Repressed targets (1):
- TERT (telomerase reverse transcriptase): PMID 16205639

Targets, direction not stated (9):
- AQP3 (aquaporin 3 (Gill blood group)): PMID 11231003
- BIRC5 (baculoviral IAP repeat containing 5): PMID 19067706
- FDXR (ferredoxin reductase): PMID 12370809
- BAX (BCL2 associated X, apoptosis regulator): PMID 19067706
- VDR (vitamin D receptor): PMID 17716971
- CDK1 (cyclin dependent kinase 1): PMID 19067706
- MDM2 (MDM2 proto-oncogene): PMID 10469568
- CABLES1 (Cdk5 and Abl enzyme substrate 1): PMID 11706030
- E2F1 (E2F transcription factor 1): PMID 19363520
